Pathway: Satellite: CCR2
Organism: Homo sapiens
SIGNOR pathway: SIGNOR-ScCCR2

Myogenic cells are sensitive to chemoattractants because of their constitutive expression of receptors for CCL2 (CCR2), CCL3 (CCR1 and CCR5) and CCL4 (CCR5). Stimulation with either CCL2 or CCL4 promotes cell proliferation through the phosphorylation and activation of ERK1/2.

Causal relations, from stimulus to outcome:
1. CCL3 (C-C motif chemokine 3) up-regulates the activity of CCR1 by binding.
  Evidence (PMID 20219869; Homo sapiens): The investigators showed that myoblasts constitutively express receptors for CCL2 (CCR2), CCL3 (CCR1 and CCR5), and CCL4 (CCR5), and that stimulation with either CCL2 or CCL4 was sufficient to promote myoblast proliferation.
2. CCL3 up-regulates the activity of CCR5 by binding.
  Evidence (PMID 15075201; Mus musculus): The purpose of this study was to determine whether certain chemokines, which are highly expressed in injured skeletal muscle, are involved in the repair and functional recovery of the muscle after traumatic injury. In wild-type control mice, mRNA transcripts of macrophage inflammatory protein (MIP)-1α, MIP-1β, and monocyte chemoattractant protein (MCP)-1 as well as their major receptors, CCR5 and CCR2, increased after freeze injury and gradu- ally returned to control (uninjured) levels by 14 days.
  Evidence (PMID 20219869; Mus musculus): The investigators showed that myoblasts constitutively express receptors for CCL2 (CCR2), CCL3 (CCR1 and CCR5), and CCL4 (CCR5), and that stimulation with either CCL2 or CCL4 was sufficient to promote myoblast proliferation.
3. CCL3 up-regulates CCR1 by binding.
  Evidence (PMID 10734056; Homo sapiens): CCR1 is also activated by MIP-1α, MCP-2, and MCP-3, although maximum responses are only obtained with RANTES and MIP-1α.
4. CCL3 up-regulates the activity of CCR2 by binding.
  Evidence (PMID 15075201; Mus musculus): The purpose of this study was to determine whether certain chemokines, which are highly expressed in injured skeletal muscle, are involved in the repair and functional recovery of the muscle after traumatic injury. In wild-type control mice, mRNA transcripts of macrophage inflammatory protein (MIP)-1α, MIP-1β, and monocyte chemoattractant protein (MCP)-1 as well as their major receptors, CCR5 and CCR2, increased after freeze injury and gradu- ally returned to control (uninjured) levels by 14 days.
5. CCL4 (C-C motif chemokine 4) up-regulates the activity of CCR5 by binding.
  Evidence (PMID 20219869; Mus musculus): The investigators showed that myoblasts constitutively express receptors for CCL2 (CCR2), CCL3 (CCR1 and CCR5), and CCL4 (CCR5), and that stimulation with either CCL2 or CCL4 was sufficient to promote myoblast proliferation.
6. CCL2 (C-C motif chemokine 2) up-regulates the activity of CCR2 by binding.
  Evidence (PMID 20219869; Homo sapiens): The investigators showed that myoblasts constitutively express receptors for CCL2 (CCR2), CCL3 (CCR1 and CCR5), and CCL4 (CCR5), and that stimulation with either CCL2 or CCL4 was sufficient to promote myoblast proliferation.
7. CCR1 (C-C chemokine receptor type 1) up-regulates the activity of ERK1/2 (protein family) by phosphorylation.
  Evidence (PMID 20219869; Mus musculus): The investigators showed that myoblasts constitutively express receptors for CCL2 (CCR2), CCL3 (CCR1 and CCR5), and CCL4 (CCR5), and that stimulation with either CCL2 or CCL4 was sufficient to promote myoblast proliferation. Furthermore, stimulation of myoblasts with CCL2, CCL3, or CCL4 was sufficient to induce phosphorylation and activation of ERK1/2.
8. CCR2 (C-C chemokine receptor type 2) up-regulates the activity of ERK1/2 (protein family) by phosphorylation.
  Evidence (PMID 20219869; Mus musculus): The investigators showed that myoblasts constitutively express receptors for CCL2 (CCR2), CCL3 (CCR1 and CCR5), and CCL4 (CCR5), and that stimulation with either CCL2 or CCL4 was sufficient to promote myoblast proliferation. Furthermore, stimulation of myoblasts with CCL2, CCL3, or CCL4 was sufficient to induce phosphorylation and activation of ERK1/2.
9. CCR5 (C-C chemokine receptor type 5) up-regulates the activity of ERK1/2 (protein family) by phosphorylation.
  Evidence (PMID 20219869; Mus musculus): The investigators showed that myoblasts constitutively express receptors for CCL2 (CCR2), CCL3 (CCR1 and CCR5), and CCL4 (CCR5), and that stimulation with either CCL2 or CCL4 was sufficient to promote myoblast proliferation. Furthermore, stimulation of myoblasts with CCL2, CCL3, or CCL4 was sufficient to induce phosphorylation and activation of ERK1/2.
10. ERK1/2 (protein family: MAPK3, MAPK1) up-regulates Proliferation (phenotype) (indirect).
  Evidence (PMID 11602185; Homo sapiens, monocyte, skeletal muscle): The GM-CSF promoted cell survival and proliferation correlated with MEK-1 dependent ERK1/2, Elk-1 and CREB phosphorylation and Egr-1, c-Fos expression as well as with increased STAT-5, AP-1, c-Myb and NF-kappaB DNA-binding.
  Evidence (PMID 24743741; Homo sapiens): Activation of PDGFRα stimulates proliferation of PDGFRα(+) cells through PI3K-Akt and MEK2-MAPK signaling pathways, and aberrant accumulation of PDGFRα(+) cells was conspicuous in muscles of patients with both genetic and non-genetic muscle diseases.
  Evidence (PMID 20219869; Mus musculus): Furthermore, stimulation of myoblasts with CCL2, CCL3, or CCL4 was sufficient to induce phosphorylation and activation of ERK1/2. This outcome may be functionally important because ERK1/2 activation is a component of the pathway through which many mitogenic growth factors can stimulate cell proliferation.
  Evidence (PMID 19819937; Homo sapiens): In addition to the JAK2–STAT5 pathway, the Ras GTPase–extracellular signal-regulated kinase (Ras–ERK) pathway has also been implicated in signaling of IL-5 and is important for IL-5-dependent cell survival, proliferation and differentiation of eosinophils.
  Evidence (PMID 20219869; Homo sapiens, skeletal muscle): ERK1/2 activation is a component of the pathway through which many mitogenic growth factors can stimulate cell proliferation

Genes: CCL2, CCL3, CCL4, CCR1, CCR2, CCR5, MAPK1, MAPK3